A compound

Properties
  Formula: C11H18O16P2R2

Reactions
  ATP + 1-Phosphatidyl-D-myo-inositol <=> ADP + this compound (R03361, EC 2.7.1.67)
  ATP + this compound <=> ADP + 1-Phosphatidyl-D-myo-inositol 4,5-bisphosphate (R03469, EC 2.7.1.68)
  1-Phosphatidyl-D-myo-inositol 4,5-bisphosphate + H2O <=> this compound + Orthophosphate (R04404, EC 3.1.3.36)
  ATP + this compound <=> ADP + 1-Phosphatidyl-1D-myo-inositol 3,4-bisphosphate (R05795, EC 2.7.1.154)
  1-Phosphatidyl-1D-myo-inositol 3,4-bisphosphate + H2O <=> this compound + Orthophosphate (R06875, EC 3.1.3.64)
  this compound + H2O <=> 1D-myo-Inositol 1,4-bisphosphate + 1,2-Diacyl-sn-glycerol (R10952, EC 3.1.4.11)
  this compound + H2O <=> 1-Phosphatidyl-D-myo-inositol + Orthophosphate (R11680, EC 3.1.3.-)

Pathways
  Inositol phosphate metabolism (map00562)
  Metabolic pathways (map01100)
  Phosphatidylinositol signaling system (map04070)
  Legionellosis (map05134)

Modules
  Inositol phosphate metabolism, PI=> PIP2 => Ins(1,4,5)P3 => Ins(1,3,4,5)P4 (M00130)

Classification
  Lipids > GP  Glycerophospholipids > GP07 Glycerophosphoinositol monophosphates > GP0701 Diacylglycerophosphoinositol monophosphates

This compound is 1-Phosphatidyl-1D-myo-inositol 4-phosphate.
KEGG compound C01277
Also called: Phosphatidylinositol 4-phosphate; 1,2-Diacyl-sn-glycero-3-phospho-(1'-myo-inositol-4'-phosphate)

Comment
  Generic compound in reaction hierarchy

Cross-references
  PubChem: 4496
